Reaction: 1-22:6(4Z,7Z,10Z,13Z,16Z,19Z)-2-lysophosphatidylcholine + (7Z,10Z,13Z,16Z,19Z)-docosapentaenoyl-CoA = Phosphatidylcholine(22:6(4Z,7Z,10Z,13Z,16Z,19Z)/22:5(7Z,10Z,13Z,16Z,19Z)) + CoA
Not balanced or not checked.
Compounds:
- 1-22:6(4Z,7Z,10Z,13Z,16Z,19Z)-2-lysophosphatidylcholine (MNXM1091655; biggM:1agpc226)
- (7Z,10Z,13Z,16Z,19Z)-docosapentaenoyl-CoA (MNXM1092903; biggM:docos710131619coa)
- Phosphatidylcholine(22:6(4Z,7Z,10Z,13Z,16Z,19Z)/22:5(7Z,10Z,13Z,16Z,19Z)) (MNXM1093822; biggM:pc226n3225n3)
- CoA (MNXM727276; chebi:57287), C21H32N7O16P3S, charge -4, SMILES CC(C)(COP(=O)([O-])OP(=O)([O-])OC[C@H]1O[C@@H](N2C=NC3=C2N=CN=C3N)[C@H](O)[C@@H]1OP(=O)([O-])[O-])[C@@H](O)C(=O)NCCC(=O)NCCS

The same reaction in each source database:
- BiGG: Coenzyme A + Phosphatidylcholine(22:6(4Z,7Z,10Z,13Z,16Z,19Z)/22:5(7Z,10Z,13Z,16Z,19Z)) = 1-22:6(4Z,7Z,10Z,13Z,16Z,19Z)-2-lysophosphatidylcholine + (7Z,10Z,13Z,16Z,19Z)-docosapentaenoyl-CoA

Names: 2-lysophosphatidylcholine O-acyl transferase (22:6(4Z,7Z,10Z,13Z,16Z,19Z)/22:5(7Z,10Z,13Z,16Z,19Z))

Source identifiers: BiGG LPCAT_DHA_DPA_sn2_c
MetaNetX MNXR159232
